Reaction: 2-methylpropanoyl-CoA + 5 malonyl-CoA + 10 NADPH = 5 CO2 + fa1 + 10 NADP(+) + 6 CoA + 4 H2O
Not balanced or not checked.
Compounds:
- 2-methylpropanoyl-CoA (MNXM1104531; chebi:57338), C25H38N7O17P3S, charge -4, SMILES CC(C)C(=O)SCCNC(=O)CCNC(=O)[C@H](O)C(C)(C)COP(=O)([O-])OP(=O)([O-])OC[C@H]1O[C@@H](N2C=NC3=C2N=CN=C3N)[C@H](O)[C@@H]1OP(=O)([O-])[O-]
- malonyl-CoA (MNXM1106093; chebi:57384), C24H33N7O19P3S, charge -5, SMILES CC(C)(COP(=O)([O-])OP(=O)([O-])OC[C@H]1O[C@@H](N2C=NC3=C2N=CN=C3N)[C@H](O)[C@@H]1OP(=O)([O-])[O-])[C@@H](O)C(=O)NCCC(=O)NCCSC(=O)CC(=O)[O-]
- NADPH (MNXM738702; chebi:57783), C21H26N7O17P3, charge -4, SMILES NC(=O)C1=CN([C@@H]2O[C@H](COP(=O)([O-])OP(=O)([O-])OC[C@H]3O[C@@H](N4C=NC5=C4N=CN=C5N)[C@H](OP(=O)([O-])[O-])[C@@H]3O)[C@@H](O)[C@H]2O)C=CC1
- CO2 (MNXM13; chebi:16526), CO2, charge 0, SMILES O=C=O
- fa1 (MNXM3990; seedM:cpd11430)
- NADP(+) (MNXM5; chebi:58349), C21H25N7O17P3, charge -3, SMILES NC(=O)C1=CC=C[N+]([C@@H]2O[C@H](COP(=O)([O-])OP(=O)([O-])OC[C@H]3O[C@@H](N4C=NC5=C4N=CN=C5N)[C@H](OP(=O)([O-])[O-])[C@@H]3O)[C@@H](O)[C@H]2O)=C1
- CoA (MNXM727276; chebi:57287), C21H32N7O16P3S, charge -4, SMILES CC(C)(COP(=O)([O-])OP(=O)([O-])OC[C@H]1O[C@@H](N2C=NC3=C2N=CN=C3N)[C@H](O)[C@@H]1OP(=O)([O-])[O-])[C@@H](O)C(=O)NCCC(=O)NCCS
- H2O (WATER; mnx:WATER), H2O, charge 0, SMILES [H]O[H]

The same reaction in each source database:
- ModelSEED: 10 NADPH + 14 H+ + 5 Malonyl-CoA + Isobutyryl-CoA = 4 H2O + 10 NADP + 6 CoA + 5 CO2 + fa1

Names: b-ketoacyl synthetase (Iso-C14:0); KAS1

Source identifiers: ModelSEED rxn05274
MetaNetX MNXR134838
